PTP4A3
Type: protein
Organism: Homo sapiens
Identifier: O75365
Protein name: Protein tyrosine phosphatase type IVA 3

Targets:
1. PTP4A3 down-regulates the activity of EZR by dephosphorylation at Thr567. PMID 18078820
2. PTP4A3 down-regulates the activity of ITGB1 by dephosphorylation at Tyr783. PMID 23092334
3. PTP4A3 down-regulates the activity of KRT8 by dephosphorylation at Ser74, Ser432. PMID 19115206
4. PTP4A3 destabilizes PTEN by dephosphorylation. PMID 29266303